glycine biosynthesis IV

Organisms with evidence: Saccharomyces cerevisiae
Source: MetaCyc

Identifier: GLYSYN-THR-PWY
Pathway class: Glycine Biosynthesis
Expected taxonomic range: Bacteria; Fungi
References: PMID 17172352, 9398220, 9228760, 9346293, 9151955, 9464392, 9692922, 9163906, 5353532, 5438301

Summary:
General Background

Saccharomyces cerevisiae can biosynthesize glycine via three different pathways. When the cells are grown with glucose as the carbon source, two alternative pathways operate. In one pathway L-threonine aldolase, encoded by GLY1, produces glycine from L-threonine (which is produced from the glycolytic intermediate oxaloacetate) (see glycine biosynthesis IV). In the other pathway glycine is formed from L-serine (a product of 3-phospho-D-glycerate, another glycolytic intermediate) via two serine hydroxymethyltransferases - a cytosolic enzyme (SHMT2) and a mitochondrial enzyme (SHMT1) (see glycine biosynthesis I). The two isoforms are reported to work in opposite directions, depending on the culture conditions [PMID 9398220].

When the cells are grown with a non-fermentable carbon source, such as ethanol and acetate, glycine is produced from glyoxylate, a product of the glyoxylate cycle, by the enzyme alanine--glyoxylate aminotransferase 1 (see glycine biosynthesis III).

About This Pathway

It has been recognized since 1969 that many organisms possess an L-threonine aldolase that catalyzes the interconversion of L-threonine and glycine [PMID 5353532]. The enzyme is widespread in nature and has been shown to exist in both eukaryotes and prokaryotes [PMID 5438301, 9151955, 9228760, 9346293, 9464392, 9692922, 17172352]. In yeast the enzyme is important for the synthesis of cellular glycine [PMID 9163906]. In bacteria, despite the enzyme's wide distribution, its physiological significance is not certain.

Reaction steps:
1. L-threonine <=> glycine + acetaldehyde (EC 4.1.2.48, 4.1.2.5; THREONINE-ALDOLASE-RXN)
   enzyme: L-threonine aldolase [Saccharomyces cerevisiae], encoded by GLY1 (YEL046C); cofactors: pyridoxal 5'-phosphate
   enzyme: threonine aldolase [Escherichia coli], encoded by ltaE (b0870); cofactors: pyridoxal 5'-phosphate; located in cytosol

Genes (2): GLY1, ltaE
